# cytochrome c6
KEGG ortholog K08906
Symbol: petJ

[Pathways]
Photosynthesis (map00195)
Metabolic pathways (map01100)

[Functional classification]
KEGG Orthology (KO) > Brite Hierarchies > Protein families: metabolism > Photosynthesis proteins
Photosynthesis proteins > Photosystem and electron transport system > Photosynthetic electron transport

[Genes in model organisms]
Arabidopsis thaliana (thale cress): CYTC6A
Oryza sativa japonica (Japanese rice): 4343634
Synechocystis sp. PCC 6803: petJ

[References]
Gupta R et al. Functional relationship of cytochrome c(6) and plastocyanin in Arabidopsis. Nature 417:567-71 (2002) doi:10.1038/417567a
